L-threonine biosynthesis in Nitrosomonas europaea (strain ATCC 19718 / CIP 103999 / KCTC 2705 / NBRC 14298)

Class: Amino-acid biosynthesis

Sub-pathway: L-threonine from L-aspartate
Step 4 of 5: Homoserine kinase, gene thrB (NE1471), UniProt Q82UL3, EC 2.7.1.39
  L-homoserine + ATP = O-phospho-L-homoserine + ADP + H(+) [RHEA:13985]
  Evidence for the pathway: by sequence model
